Participants:
- 5-aminopentanoate [5-aminopentanoic acid zwitterion]: CHEBI:356010; formula C5H11NO2, charge 0; SMILES [NH3+]CCCCC(=O)[O-]
- acetyl-CoA [acetyl-CoA(4−)]: CHEBI:57288; formula C23H34N7O17P3S, charge -4; SMILES CC(=O)SCCNC(=O)CCNC(=O)[C@H](O)C(C)(C)COP(=O)([O-])OP(=O)([O-])OC[C@H]1O[C@@H](n2cnc3c(N)ncnc32)[C@H](O)[C@@H]1OP(=O)([O-])[O-]
- 7 x malonyl-CoA [malonyl-CoA(5−)]: CHEBI:57384; formula C24H33N7O19P3S, charge -5; SMILES CC(C)(COP(=O)([O-])OP(=O)([O-])OC[C@H]1O[C@@H](n2cnc3c(N)ncnc32)[C@H](O)[C@@H]1OP(=O)([O-])[O-])[C@@H](O)C(=O)NCCC(=O)NCCSC(=O)CC(=O)[O-]
- 11 x NADPH [NADPH(4−)]: CHEBI:57783; formula C21H26N7O17P3, charge -4; SMILES NC(=O)C1=CN([C@@H]2O[C@H](COP(=O)([O-])OP(=O)([O-])OC[C@H]3O[C@@H](n4cnc5c(N)ncnc54)[C@H](OP(=O)([O-])[O-])[C@@H]3O)[C@@H](O)[C@H]2O)C=CC1
- 17 x H(+) [hydron]: CHEBI:15378; formula H, charge 1; SMILES [H+]
- wortmanamide A [wortmanamide A(1−)]: CHEBI:167452; formula C21H36NO4, charge -1; SMILES C[C@@H](O)C/C=C/CCCCCCCC/C=C/C(=O)NCCCCC(=O)[O-]
- 7 x CO2 [carbon dioxide]: CHEBI:16526; formula CO2, charge 0; SMILES O=C=O
- 11 x NADP(+) [NADP(3−)]: CHEBI:58349; formula C21H25N7O17P3, charge -3; SMILES NC(=O)c1ccc[n+]([C@@H]2O[C@H](COP(=O)([O-])OP(=O)([O-])OC[C@H]3O[C@@H](n4cnc5c(N)ncnc54)[C@H](OP(=O)([O-])[O-])[C@@H]3O)[C@@H](O)[C@H]2O)c1
- 8 x CoA [coenzyme A(4−)]: CHEBI:57287; formula C21H32N7O16P3S, charge -4; SMILES CC(C)(COP(=O)([O-])OP(=O)([O-])OC[C@H]1O[C@@H](n2cnc3c(N)ncnc32)[C@H](O)[C@@H]1OP(=O)([O-])[O-])[C@@H](O)C(=O)NCCC(=O)NCCS
- 6 x H2O [water]: CHEBI:15377; formula H2O, charge 0; SMILES O
Reaction SMILES (left to right): [NH3+]CCCCC(=O)[O-].CC(C)(COP(=O)([O-])OP(=O)([O-])OC[C@H]1O[C@@H](N2C=NC3=C2N=CN=C3N)[C@H](O)[C@@H]1OP(=O)([O-])[O-])[C@@H](O)C(=O)NCCC(=O)NCCSC(=O)CC(=O)[O-].CC(C)(COP(=O)([O-])OP(=O)([O-])OC[C@H]1O[C@@H](N2C=NC3=C2N=CN=C3N)[C@H](O)[C@@H]1OP(=O)([O-])[O-])[C@@H](O)C(=O)NCCC(=O)NCCSC(=O)CC(=O)[O-].CC(C)(COP(=O)([O-])OP(=O)([O-])OC[C@H]1O[C@@H](N2C=NC3=C2N=CN=C3N)[C@H](O)[C@@H]1OP(=O)([O-])[O-])[C@@H](O)C(=O)NCCC(=O)NCCSC(=O)CC(=O)[O-].CC(C)(COP(=O)([O-])OP(=O)([O-])OC[C@H]1O[C@@H](N2C=NC3=C2N=CN=C3N)[C@H](O)[C@@H]1OP(=O)([O-])[O-])[C@@H](O)C(=O)NCCC(=O)NCCSC(=O)CC(=O)[O-].CC(C)(COP(=O)([O-])OP(=O)([O-])OC[C@H]1O[C@@H](N2C=NC3=C2N=CN=C3N)[C@H](O)[C@@H]1OP(=O)([O-])[O-])[C@@H](O)C(=O)NCCC(=O)NCCSC(=O)CC(=O)[O-].CC(C)(COP(=O)([O-])OP(=O)([O-])OC[C@H]1O[C@@H](N2C=NC3=C2N=CN=C3N)[C@H](O)[C@@H]1OP(=O)([O-])[O-])[C@@H](O)C(=O)NCCC(=O)NCCSC(=O)CC(=O)[O-].CC(C)(COP(=O)([O-])OP(=O)([O-])OC[C@H]1O[C@@H](N2C=NC3=C2N=CN=C3N)[C@H](O)[C@@H]1OP(=O)([O-])[O-])[C@@H](O)C(=O)NCCC(=O)NCCSC(=O)CC(=O)[O-].CC(=O)SCCNC(=O)CCNC(=O)[C@H](O)C(C)(C)COP(=O)([O-])OP(=O)([O-])OC[C@H]1O[C@@H](N2C=NC3=C2N=CN=C3N)[C@H](O)[C@@H]1OP(=O)([O-])[O-].NC(=O)C1=CN([C@@H]2O[C@H](COP(=O)([O-])OP(=O)([O-])OC[C@H]3O[C@@H](N4C=NC5=C4N=CN=C5N)[C@H](OP(=O)([O-])[O-])[C@@H]3O)[C@@H](O)[C@H]2O)C=CC1.NC(=O)C1=CN([C@@H]2O[C@H](COP(=O)([O-])OP(=O)([O-])OC[C@H]3O[C@@H](N4C=NC5=C4N=CN=C5N)[C@H](OP(=O)([O-])[O-])[C@@H]3O)[C@@H](O)[C@H]2O)C=CC1.NC(=O)C1=CN([C@@H]2O[C@H](COP(=O)([O-])OP(=O)([O-])OC[C@H]3O[C@@H](N4C=NC5=C4N=CN=C5N)[C@H](OP(=O)([O-])[O-])[C@@H]3O)[C@@H](O)[C@H]2O)C=CC1.NC(=O)C1=CN([C@@H]2O[C@H](COP(=O)([O-])OP(=O)([O-])OC[C@H]3O[C@@H](N4C=NC5=C4N=CN=C5N)[C@H](OP(=O)([O-])[O-])[C@@H]3O)[C@@H](O)[C@H]2O)C=CC1.NC(=O)C1=CN([C@@H]2O[C@H](COP(=O)([O-])OP(=O)([O-])OC[C@H]3O[C@@H](N4C=NC5=C4N=CN=C5N)[C@H](OP(=O)([O-])[O-])[C@@H]3O)[C@@H](O)[C@H]2O)C=CC1.NC(=O)C1=CN([C@@H]2O[C@H](COP(=O)([O-])OP(=O)([O-])OC[C@H]3O[C@@H](N4C=NC5=C4N=CN=C5N)[C@H](OP(=O)([O-])[O-])[C@@H]3O)[C@@H](O)[C@H]2O)C=CC1.NC(=O)C1=CN([C@@H]2O[C@H](COP(=O)([O-])OP(=O)([O-])OC[C@H]3O[C@@H](N4C=NC5=C4N=CN=C5N)[C@H](OP(=O)([O-])[O-])[C@@H]3O)[C@@H](O)[C@H]2O)C=CC1.NC(=O)C1=CN([C@@H]2O[C@H](COP(=O)([O-])OP(=O)([O-])OC[C@H]3O[C@@H](N4C=NC5=C4N=CN=C5N)[C@H](OP(=O)([O-])[O-])[C@@H]3O)[C@@H](O)[C@H]2O)C=CC1.NC(=O)C1=CN([C@@H]2O[C@H](COP(=O)([O-])OP(=O)([O-])OC[C@H]3O[C@@H](N4C=NC5=C4N=CN=C5N)[C@H](OP(=O)([O-])[O-])[C@@H]3O)[C@@H](O)[C@H]2O)C=CC1.NC(=O)C1=CN([C@@H]2O[C@H](COP(=O)([O-])OP(=O)([O-])OC[C@H]3O[C@@H](N4C=NC5=C4N=CN=C5N)[C@H](OP(=O)([O-])[O-])[C@@H]3O)[C@@H](O)[C@H]2O)C=CC1.NC(=O)C1=CN([C@@H]2O[C@H](COP(=O)([O-])OP(=O)([O-])OC[C@H]3O[C@@H](N4C=NC5=C4N=CN=C5N)[C@H](OP(=O)([O-])[O-])[C@@H]3O)[C@@H](O)[C@H]2O)C=CC1.[H+].[H+].[H+].[H+].[H+].[H+].[H+].[H+].[H+].[H+].[H+].[H+].[H+].[H+].[H+].[H+].[H+]>>C[C@@H](O)C/C=C/CCCCCCCC/C=C/C(=O)NCCCCC(=O)[O-].O=C=O.O=C=O.O=C=O.O=C=O.O=C=O.O=C=O.O=C=O.NC(=O)C1=CC=C[N+]([C@@H]2O[C@H](COP(=O)([O-])OP(=O)([O-])OC[C@H]3O[C@@H](N4C=NC5=C4N=CN=C5N)[C@H](OP(=O)([O-])[O-])[C@@H]3O)[C@@H](O)[C@H]2O)=C1.NC(=O)C1=CC=C[N+]([C@@H]2O[C@H](COP(=O)([O-])OP(=O)([O-])OC[C@H]3O[C@@H](N4C=NC5=C4N=CN=C5N)[C@H](OP(=O)([O-])[O-])[C@@H]3O)[C@@H](O)[C@H]2O)=C1.NC(=O)C1=CC=C[N+]([C@@H]2O[C@H](COP(=O)([O-])OP(=O)([O-])OC[C@H]3O[C@@H](N4C=NC5=C4N=CN=C5N)[C@H](OP(=O)([O-])[O-])[C@@H]3O)[C@@H](O)[C@H]2O)=C1.NC(=O)C1=CC=C[N+]([C@@H]2O[C@H](COP(=O)([O-])OP(=O)([O-])OC[C@H]3O[C@@H](N4C=NC5=C4N=CN=C5N)[C@H](OP(=O)([O-])[O-])[C@@H]3O)[C@@H](O)[C@H]2O)=C1.NC(=O)C1=CC=C[N+]([C@@H]2O[C@H](COP(=O)([O-])OP(=O)([O-])OC[C@H]3O[C@@H](N4C=NC5=C4N=CN=C5N)[C@H](OP(=O)([O-])[O-])[C@@H]3O)[C@@H](O)[C@H]2O)=C1.NC(=O)C1=CC=C[N+]([C@@H]2O[C@H](COP(=O)([O-])OP(=O)([O-])OC[C@H]3O[C@@H](N4C=NC5=C4N=CN=C5N)[C@H](OP(=O)([O-])[O-])[C@@H]3O)[C@@H](O)[C@H]2O)=C1.NC(=O)C1=CC=C[N+]([C@@H]2O[C@H](COP(=O)([O-])OP(=O)([O-])OC[C@H]3O[C@@H](N4C=NC5=C4N=CN=C5N)[C@H](OP(=O)([O-])[O-])[C@@H]3O)[C@@H](O)[C@H]2O)=C1.NC(=O)C1=CC=C[N+]([C@@H]2O[C@H](COP(=O)([O-])OP(=O)([O-])OC[C@H]3O[C@@H](N4C=NC5=C4N=CN=C5N)[C@H](OP(=O)([O-])[O-])[C@@H]3O)[C@@H](O)[C@H]2O)=C1.NC(=O)C1=CC=C[N+]([C@@H]2O[C@H](COP(=O)([O-])OP(=O)([O-])OC[C@H]3O[C@@H](N4C=NC5=C4N=CN=C5N)[C@H](OP(=O)([O-])[O-])[C@@H]3O)[C@@H](O)[C@H]2O)=C1.NC(=O)C1=CC=C[N+]([C@@H]2O[C@H](COP(=O)([O-])OP(=O)([O-])OC[C@H]3O[C@@H](N4C=NC5=C4N=CN=C5N)[C@H](OP(=O)([O-])[O-])[C@@H]3O)[C@@H](O)[C@H]2O)=C1.NC(=O)C1=CC=C[N+]([C@@H]2O[C@H](COP(=O)([O-])OP(=O)([O-])OC[C@H]3O[C@@H](N4C=NC5=C4N=CN=C5N)[C@H](OP(=O)([O-])[O-])[C@@H]3O)[C@@H](O)[C@H]2O)=C1.CC(C)(COP(=O)([O-])OP(=O)([O-])OC[C@H]1O[C@@H](N2C=NC3=C2N=CN=C3N)[C@H](O)[C@@H]1OP(=O)([O-])[O-])[C@@H](O)C(=O)NCCC(=O)NCCS.CC(C)(COP(=O)([O-])OP(=O)([O-])OC[C@H]1O[C@@H](N2C=NC3=C2N=CN=C3N)[C@H](O)[C@@H]1OP(=O)([O-])[O-])[C@@H](O)C(=O)NCCC(=O)NCCS.CC(C)(COP(=O)([O-])OP(=O)([O-])OC[C@H]1O[C@@H](N2C=NC3=C2N=CN=C3N)[C@H](O)[C@@H]1OP(=O)([O-])[O-])[C@@H](O)C(=O)NCCC(=O)NCCS.CC(C)(COP(=O)([O-])OP(=O)([O-])OC[C@H]1O[C@@H](N2C=NC3=C2N=CN=C3N)[C@H](O)[C@@H]1OP(=O)([O-])[O-])[C@@H](O)C(=O)NCCC(=O)NCCS.CC(C)(COP(=O)([O-])OP(=O)([O-])OC[C@H]1O[C@@H](N2C=NC3=C2N=CN=C3N)[C@H](O)[C@@H]1OP(=O)([O-])[O-])[C@@H](O)C(=O)NCCC(=O)NCCS.CC(C)(COP(=O)([O-])OP(=O)([O-])OC[C@H]1O[C@@H](N2C=NC3=C2N=CN=C3N)[C@H](O)[C@@H]1OP(=O)([O-])[O-])[C@@H](O)C(=O)NCCC(=O)NCCS.CC(C)(COP(=O)([O-])OP(=O)([O-])OC[C@H]1O[C@@H](N2C=NC3=C2N=CN=C3N)[C@H](O)[C@@H]1OP(=O)([O-])[O-])[C@@H](O)C(=O)NCCC(=O)NCCS.CC(C)(COP(=O)([O-])OP(=O)([O-])OC[C@H]1O[C@@H](N2C=NC3=C2N=CN=C3N)[C@H](O)[C@@H]1OP(=O)([O-])[O-])[C@@H](O)C(=O)NCCC(=O)NCCS.[H]O[H].[H]O[H].[H]O[H].[H]O[H].[H]O[H].[H]O[H]
Status: approved, chemically balanced.

Enzymes curated in Swiss-Prot (1 proteins, 1 organisms):
- Talaromyces wortmannii (Penicillium wortmannii): TwmB, Polyketide synthase-nonribosomal peptide synthetase TwmB (A0A2L0P0K3; physiological direction left-to-right; experimental; PMID:29343058)

Literature: PMID:29343058

These participants make up RHEA:66808: 5-aminopentanoate + 7 malonyl-CoA + acetyl-CoA + 11 NADPH + 17 H(+) = wortmanamide A + 7 CO2 + 11 NADP(+) + 8 CoA + 6 H2O
